Caption: Schematic diagram of effectors that break physical barriers to infestation and regulate the infestation environment. Effectors promote infestation by regulating stomata, degrading cell walls, regulating intercellular filament function, disrupting the cytoskeleton, and creating conditions conducive to infestation. P. syringae AvrB interacts with RIN4 protein to promote COI1 and JAZ protein binding and enhance plasma membrane H+-ATPase AHA1 activity. HopX1 inhibits stomatal immunity by degrading multiple JAZ transcriptional repressors leading to JA activation. xopS stabilizes WRKY40 and decreases JAZ expression. HopM1 and AvrE1 target the ABA signaling pathway, increase ABA accumulation, and induce stomatal closure. Fusarium oxysporum Avr2 and Six5 interact with intercellular filaments to enlarge the pore size. The oomycete pathogen Phytophthora brassicae RxLR3 effector physically interacts with callus synthases CalS1, CalS2 and CalS3 to impede callus accumulation in intercellular hyphae. P. syringae HopO1-1 interacts with and destabilizes the PD proteins PDLP7 and PDLP5. HopW1 disrupts the actin cytoskeleton by forming complexes with actin. Bradyrhizobium graminearum ROPIP targets the barley ROP GTPase HvRACB and manipulates host cell microtubule organization to facilitate its own cell entry. Xanthomonas oleifera T3E XopR binds to actin in the cell cortex to manipulate actin assembly and disrupt the host actin cytoskeleton. The hydrophobic protein MPG1 in Fusarium inermis, FgHyd1~FgHyd4 in F. graminearum, and the extracellular matrix protein EMP1 in F. graminearum can create hydrophobic spaces and participate in appressorium development. Ralf-like effectors can cause an increase in extracellular pH to promote the invasive growth of the fungus. Overall, effectors favor their own infestation by modifying the structural properties of plant cells and environmental conditions.
Paper: Action Mechanisms of Effectors in Plant-Pathogen Interaction. Shiyi Zhang, et al. Int J Mol Sci. 2022 Jun;23(12):6758. PMC9224169, F2
Pathway figure: Action Mechanisms of Effectors in Plant-Pathogen Interaction
